Candidate Homo sapiens genes, from OCR of the figure and alias matching: CD4, TIRAP, MYD88, TLR9, MAL, TLR2, TLR4
Candidate Mus musculus genes, from OCR of the figure and alias matching: Cd4, Tirap, Myd88, Tlr9, Mal, Apk, Tlr2, ci

Caption: Strategies of Brucella to evade the innate and adaptive immunity. Brucella Btp1/TcpB is proposed to act in host cytosol where it interferes with TLR signaling pathway and facilitates ubiquitination and degradation of Mal which in turn inhibits TLR2 and TLR4 pathway, resulting in inhibition of NF-κB secretion and lymphocyte activation. On the other hand, the antigen loading compartment, comprised of Br-LPS and MHC class II molecules, is capable of interacting with functional microdomain which result in lymphocyte activation and inhibition of OVA presentation to CD4+ T cells. Straight arrows indicate the innate immunity pathways while dashed arrows are related to adaptive immunity pathways.
Paper: Establishment of Chronic Infection: Brucella's Stealth Strategy. Waqas Ahmed, et al. Front Cell Infect Microbiol. 2016;6:30. PMC4791395, F2
Pathway figure: Strategies of Brucella to evade the innate and adaptive immunity
